Organism: Nitrosospira multiformis (strain ATCC 25196 / NCIMB 11849 / C 71)

Sub-pathway: precorrin-2 from uroporphyrinogen III
Step 1 of 1: Siroheme synthase, gene cysG (Nmul_A2313), UniProt Q2Y6L7, EC 2.1.1.107, 1.3.1.76, 4.99.1.4
  uroporphyrinogen III + 2 S-adenosyl-L-methionine = precorrin-2 + 2 S-adenosyl-L-homocysteine + H(+) [RHEA:32459]
  precorrin-2 + NAD(+) = sirohydrochlorin + NADH + 2 H(+) [RHEA:15613]
  siroheme + 2 H(+) = sirohydrochlorin + Fe(2+) [RHEA:24360]
  Function: Multifunctional enzyme that catalyzes the SAM-dependent methylations of uroporphyrinogen III at position C-2 and C-7 to form precorrin-2 via precorrin-1. Then it catalyzes the NAD-dependent ring dehydrogenation of precorrin-2 to yield sirohydrochlorin. Finally, it catalyzes the ferrochelation of sirohydrochlorin to yield siroheme.
  Evidence for the pathway: by sequence model

Sub-pathway: sirohydrochlorin from precorrin-2
Step 1 of 1: Siroheme synthase, gene cysG (Nmul_A2313), UniProt Q2Y6L7, EC 2.1.1.107, 1.3.1.76, 4.99.1.4
  uroporphyrinogen III + 2 S-adenosyl-L-methionine = precorrin-2 + 2 S-adenosyl-L-homocysteine + H(+) [RHEA:32459]
  precorrin-2 + NAD(+) = sirohydrochlorin + NADH + 2 H(+) [RHEA:15613]
  siroheme + 2 H(+) = sirohydrochlorin + Fe(2+) [RHEA:24360]
  Evidence for the pathway: by sequence model

Pathway: adenosylcobalamin biosynthesis (cofactor biosynthesis) in Nitrosospira multiformis (strain ATCC 25196 / NCIMB 11849 / C 71).
